Olfr113 (MGI:MGI:2177496)
Organism: Mus musculus
Type: Gene Ontology causal activity model

Annotated activities:
- Or14j2 acts causally upstream of or within G protein-coupled receptor signaling pathway [sequence alignment: PMID 14611657]
- Or14j2 acts causally upstream of or within sensory perception of smell [sequence alignment: PMID 14611657]
- Or14j2 has olfactory receptor activity [sequence alignment: PMID 14611657]
Other statements:
- Or14j2 (located in membrane) [sequence alignment: PMID 14611657]